Organisms with evidence: Penicillium digitatum, Penicillium digitatum ATCC 201167
Source: MetaCyc
The source copy stores no step order; order and directions below are inferred from shared metabolites.

Steps:
1. geraniol + NAD+ <=> geranial + NADH + H+ (EC 1.1.1.347)
   enzyme: geraniol dehydrogenase (NAD+) [Carpoglyphus lactis], encoded by gedh (B2NI93); inhibited by EDTA
   enzyme: geraniol dehydrogenase (NAD+) [Castellaniella defragrans], encoded by geoA (BN940_14111); cofactors: Zn2+
   enzyme: geraniol dehydrogenase, gene not recorded (protein citrol dehydrogenase)
2. geranate + NADH + 2 H+ <=> geranial + NAD+ + H2O (EC 1.2.1.86)
   enzyme: geranial dehydrogenase [Castellaniella defragrans], encoded by geoB (BN940_14181)
   enzyme: geranial dehydrogenase, gene not recorded (protein citral dehydrogenase)
3. geranial <=> neral (spontaneous)
   follows step 1
4. nerol + NAD+ <=> neral + NADH + H+
   enzyme: nerol dehydrogenase, gene not recorded (protein citrol dehydrogenase)
5. neral + H2O => sulcatone + acetaldehyde
   enzyme: neral lyase, gene not recorded (protein citral lyase)
   follows step 3
6. geranial + H2O => sulcatone + acetaldehyde
   enzyme: geranial lyase, gene not recorded (protein citral lyase)
   follows step 1, 2

Genes (3): gedh, geoA, geoB

The pathway described above is: geraniol and nerol degradation

Identifier: PWY-6678
Synonyms: citrol degradation
Pathway class: Terpenoid Degradation
Expected taxonomic range: Fungi
References: PMID 612543, 11087492, 11778886, 12444979

Summary:
General Background

Geraniol is a linear monoterpene that occurs in many terpene-containing essential oils derived from plants. It has a flowery, rose-like scent and is found in large quantities in palmrosa, geranium and rose oils. Citrol is a mixture of nerol and geraniol. Citral is a mixture of neral (cis-citral) and geranial (trans-citral) and is widely used in the flavor, fragrance and other industries. sulcatone (methylheptenone) has been described as having a green citrus-like odor and a bittersweet taste (in [PMID 11778886] and in [PMID 12444979]).

The biotransformation of geraniol to sulcatone (methylheptenone) by fungi and bacteria has been previously documented and pathways have been proposed, but they were not substantiated biochemically. However more recent biochemical studies have elucidated the pathway for this biotransformation in spore extracts of Penicillium digitatum ATCC 201167. This work was based on enzymatic studies as well as substrate degradation and product formation studies. This novel pathway involves citrol dehydrogenase and a novel citral lyase [PMID 11778886, 12444979].

About This Pathway

Geraniol is converted to geranial by NAD+-dependent citrol (geraniol and nerol) dehydrogenase, which also converts nerol to neral. geranial (trans-citral) can undergo non-enzyme catalyzed cis-trans isomerization to produce neral (cis-citral) in the presence of amino acids [PMID 11087492]. Likewise, neral can also undergo this isomerization to geranial. The mixture of geranial and neral (known as citral) formed is deacetylated by citral lyase to form sulcatone (methylheptenone) and acetaldehyde. Further metabolism of sulcatone was not reported in this paper, although a pseudomonad has been shown to degrade it [PMID 612543].

Geranial can also be transformed to geranate (geranic acid) by NAD+-dependent citral dehydrogenase activity. Whole spores could catalyze the reverse reaction converting geranate to citral ( geranial and neral). Over time, all reactants were converted to sulcatone (methylheptenone) and acetaldehyde by citral lyase activity. Citral lyase catalyzes a novel enzymatic activity involving the deacetylation of an α,β-unsaturated aldehyde [PMID 11778886].
